Pathway figure: Representation of liver cancer reveals that cytokines such as IL-6 and IFNA activate JAK/STAT signaling
Paper: Nanocarrier-mediated targeting of NF-κB and JAK/STAT signaling pathways in hepatocellular carcinoma: mechanisms and therapeutic strategies. Muhammad Azhar, et al. J Exp Clin Cancer Res. 2026;45(NA). PMC13285497, F3
Candidate Homo sapiens genes, from OCR of the figure and alias matching: EYA2, SOCS5, AKT1, STAT1, STAT3, SOCS1, UCK2, MMP2, MMP9

Caption: The representation of liver cancer reveals that cytokines such as IL-6 and IFN-α activate JAK/STAT signaling. This activation leads to nuclear transcription of genes associated with angiogenesis, proliferation, invasion, migration, and drug resistance. Additionally, signaling is amplified through interactions with pathways including AKT/β-catenin, NF-κB, Notch, and non-coding RNAs (miRNAs, circRNAs). Negative regulators like SOCS proteins are often dysregulated in cancer, impacting pathway functionality
